Organism: Arabidopsis thaliana
EC: 1.14.13.122

Function:
Catalyzes a two-step oxygenase reaction involved in the synthesis of chlorophyll b. Acts specifically on the non-esterified chlorophyllide a and not on chlorophyll a.

Reactions catalysed:
chlorophyllide a  => 7-hydroxy-chlorophyllide a
chlorophyllide a  + NADPH + Oxygen + Hydrogen Ion => 7-hydroxy-chlorophyllide a + NADP + Water
7-hydroxy-chlorophyllide a + NADPH + Oxygen + Hydrogen Ion => Chlorophyllide b + 2 Water + NADP

Enzyme or complex: chlorophyllide a oxygenase (CAO, UniProt Q9MBA1)